Reaction: NADH + H(+) + L-erythrulose = L-threitol + NAD(+)
Mass and charge balanced.
Compounds:
- NADH (MNXM10; chebi:57945), C21H27N7O14P2, charge -2, SMILES NC(=O)C1=CN([C@@H]2O[C@H](COP(=O)([O-])OP(=O)([O-])OC[C@H]3O[C@@H](N4C=NC5=C4N=CN=C5N)[C@H](O)[C@@H]3O)[C@@H](O)[C@H]2O)C=CC1
- H(+) (MNXM1; mnx:PROTON), H, charge 1, SMILES [H+]
- L-erythrulose (MNXM59384; chebi:27913), C4H8O4, charge 0, SMILES O=C(CO)[C@@H](O)CO
- L-threitol (MNXM59552; chebi:42090), C4H10O4, charge 0, SMILES OC[C@H](O)[C@@H](O)CO
- NAD(+) (MNXM8; chebi:57540), C21H26N7O14P2, charge -1, SMILES NC(=O)C1=CC=C[N+]([C@@H]2O[C@H](COP(=O)([O-])OP(=O)([O-])OC[C@H]3O[C@@H](N4C=NC5=C4N=CN=C5N)[C@H](O)[C@@H]3O)[C@@H](O)[C@H]2O)=C1

The same reaction in each source database:
- MetaCyc: L-threitol + NAD+ <=> L-erythrulose + NADH + H+
- Rhea: L-threitol + NAD(+) = L-erythrulose + NADH + H(+)
- SABIO-RK: NAD+ + L-Threitol = NADH + H+ + L-Erythrulose
- ModelSEED: NAD + L-threitol = NADH + H+ + L-Erythrulose

Names: L-iditol 2-dehydrogenase
EC numbers: 1.1.1.14 (L-iditol 2-dehydrogenase); 1.1.1.M29
Source identifiers: MetaCyc RXN-17764, Rhea 48760, SABIO-RK 11185, ModelSEED rxn41169
MetaNetX MNXR121149
